Organism: Homo sapiens

Complexes listed under this subunit:
- PPARA, [this subunit] [PDB; PDB:9iwm]
- PPARG, [this subunit] [PDB; PDB:6d94, PDB:6onj]
- TRAP-SMCC mediator complex: MED19, MED22, [this subunit], MED25, MED8, MED18, MED4, MED17, MED29, MED11 [CORUM, Compleat; PMID 14638676]

Subunit: MED1